Possible Homo sapiens genes, matched automatically to the figure's text: ATM, ATR, NEK10, RAF1, NEK11, CDC25A, CDK1

Caption: The signaling pathway of NEK10 and NEK11 upon DNA damage. NEK10 assembles in a ternary complex with RAF-1 and MEK1 and mediates ERK1/2 activation, playing a role in the maintenance of the G2/M checkpoint after UV light irradiation. Upon Cisplatin and IR treatments, NEK10 phosphorylates p53 at Y327, increasing p21 levels. p21 is a cyclin-dependent kinase inhibitor that suppresses the cell cycle G1/S phase. NEK10 participates in the control of cell cycle progression through p53 phosphorylation. Upon DNA damage, NEK11 is involved with ATM/ATR checkpoint pathway. Degradation of CDC25A is regulated by NEK11 through the phosphorylation of S82 and S88 of CDC25A, in vivo. CHK1 is responsible for phosphorylating NEK11 at the S273 site in vitro.
Paper: On Broken Ne(c)ks and Broken DNA: The Role of Human NEKs in the DNA Damage Response. Isadora Carolina Betim Pavan, et al. Cells. 2021 Mar;10(3):507. PMC7997185, F5
Pathway figure: Signaling pathway of NEK10 and NEK11 upon DNA damage
